MNXR172515: reaction in the MetaNetX namespace

Reaction: TAF10-[monomethyl]K189 + S-adenosyl-L-homocysteine = TAF10-K189 + (S)-S-adenosyl-L-methionine
Not balanced or not checked.
Compounds:
- TAF10-[monomethyl]K189 (MNXM1099966; sabiorkM:30541)
- S-adenosyl-L-homocysteine (MNXM1102167; chebi:57856), C14H20N6O5S, charge 0, SMILES NC1=NC=NC2=C1N=CN2[C@@H]1O[C@H](CSCC[C@H]([NH3+])C(=O)[O-])[C@@H](O)[C@H]1O
- TAF10-K189 (MNXM1099967; sabiorkM:30542)
- (S)-S-adenosyl-L-methionine (MNXM1363766; chebi:142094), C15H23N6O5S, charge 1, SMILES C[S@@+](CC[C@H]([NH3+])C(=O)[O-])C[C@H]1O[C@@H](N2C=NC3=C2N=CN=C3N)[C@H](O)[C@@H]1O
EC numbers: 2.1.1.43 (Transferred entry: 2.1.1.354)

The same reaction in each source database:
- SABIO-RK 14680: S-Adenosyl-L-methionine + TAF10-K189 = S-Adenosyl-L-homocysteine + TAF10-[monomethyl]K189
